# NMU signalling
Organism: Mus musculus
Source: CellChatDB v2

Ligand -> receptor pairs (+ joins subunits):
Nmu -> Nmur1 (secreted signaling; KEGG: mmu04080)
Nmu -> Nmur2 (secreted signaling; KEGG: mmu04080)
Nms -> Nmur1 (secreted signaling; PMID 29288685)
Nms -> Nmur2 (secreted signaling; PMID 29288685)

Ligand-side genes: Nms (Neuromedin-S); Nmu (Neuromedin-U)
Receptor genes: Nmur1 (Neuromedin-U receptor 1); Nmur2 (Neuromedin-U receptor 2)